MNXR164047: reaction in the MetaNetX namespace

Reaction: a 7,8-dihydrofolate + GDP + a reduced two electron carrier + a 5-carboxymethylaminomethyl-2-thiouridine34 in tRNA + phosphate = GTP + a 5,10-methylenetetrahydrofolate + a 2-thiouridine34 in tRNA + glycine + Acceptor + H2O
Not balanced or not checked.
Compounds:
- a 7,8-dihydrofolate (MNXM1101092; metacycM:DIHYDROFOLATE-GLU-N), C19H19N7O5*, charge -1, SMILES [*]C(=O)CC[C@H](NC(=O)C1=CC=C(NCC2=NC3=C(N=C(N)NC3=O)NC2)C=C1)C(=O)[O-]
- GDP (MNXM1103285; chebi:58189), C10H12N5O11P2, charge -3, SMILES NC1=NC2=C(N=CN2[C@@H]2O[C@H](COP(=O)([O-])OP(=O)([O-])[O-])[C@@H](O)[C@H]2O)C(=O)N1
- a reduced two electron carrier (MNXM36; metacycM:Donor-H2), H4*, charge 0, SMILES [H][*]([H])([H])[H]
- a 5-carboxymethylaminomethyl-2-thiouridine34 in tRNA (MNXM722272; metacycM:tRNA-containing-5-CarbMeAminome-2-ThioU), C12H15N3O13P2S*2, charge -2, SMILES [*]OP(=O)([O-])OC[C@H]1O[C@@H](N2C=C(C[NH2+]CC(=O)[O-])C(=O)NC2=S)[C@H](O)[C@@H]1OP(=O)([O-])O[*]
- phosphate (MNXM9; chebi:43474), HO4P, charge -2, SMILES [H]OP(=O)([O-])[O-]
- GTP (MNXM1103553; chebi:37565), C10H12N5O14P3, charge -4, SMILES NC1=NC2=C(N=CN2[C@@H]2O[C@H](COP(=O)([O-])OP(=O)([O-])OP(=O)([O-])[O-])[C@@H](O)[C@H]2O)C(=O)N1
- a 5,10-methylenetetrahydrofolate (MNXM162297; metacycM:METHYLENE-THF-GLU-N), C20H21N7O5*, charge -1, SMILES [*]C(=O)CC[C@H](NC(=O)C1=CC=C(N2C[C@H]3CNC4=C(C(=O)NC(N)=N4)N3C2)C=C1)C(=O)[O-]
- a 2-thiouridine34 in tRNA (MNXM22213; metacycM:tRNA-2-thiouridine34), C9H10N2O11P2S*2, charge -2, SMILES [*]OP(=O)([O-])OC[C@H]1O[C@@H](N2C=CC(=O)NC2=S)[C@H](O)[C@@H]1OP(=O)([O-])O[*]
- glycine (MNXM29; chebi:57305), C2H5NO2, charge 0, SMILES [NH3+]CC(=O)[O-]
- Acceptor (MNXM8975; keggC:C00028)
- H2O (WATER; mnx:WATER), H2O, charge 0, SMILES [H]O[H]

The same reaction in each source database:
- MetaCyc RXN-18710: a 2-thiouridine34 in tRNA + GTP + a 5,10-methylenetetrahydrofolate + glycine + H2O + an oxidized electron carrier => a 5-carboxymethylaminomethyl-2-thiouridine34 in tRNA + GDP + phosphate + a 7,8-dihydrofolate + H+ + a reduced two electron carrier
- ModelSEED rxn45404: H2O + Glycine + GTP + Acceptor + METHYLENE-THF-GLU-N + tRNA-2-thiouridine34 = Phosphate + GDP + 2 H+ + Donor-H2 + tRNA-containing-5-CarbMeAminome-2-ThioU + DIHYDROFOLATE-GLU-N
